Reaction: H2O + NADP+ + Heptanal <-> H+ + NADPH + Heptanoate (SABIO-RK)

Bacillus subtilis: aldehyde dehydrogenase (NAD+) (EC 1.2.1.3), gucD (P42236). Source: alpha-ketoglutaric semialdehyde dehydrogenase isozymes involved in metabolic pathways of D-glucarate, D-galactarate, and hydroxy-L-proline. Molecular and metabolic convergent evolution (PMID 17202142).
  - H2O + Heptanal + NADP+ => NADPH + H+ + Heptanoate; rate law Michaelis-Menten; recombinant; pH 7.2, 25 °C; concentration(Heptanal) 1e-05 to 0.0005 M, kcat/Km(Heptanal) 2.23e+04 ± 1900 M^-1 s^-1, kcat 0.87 ± 0.04 s^-1, concentration(NADP+) 0.0015 M, Km(Heptanal) 3.93e-05 ± 5.2e-06 M, Vmax 1.5e-05 ± 1e-06 katal g^-1